ca2 (ZFIN:ZDB-GENE-031219-5)
GO-CAM causal activity model. Organism: Danio rerio.

Annotated activities:
- ca2 has carbonate dehydratase activity [PMID 19915126]
- ca2 acts causally upstream of or within hypotonic salinity response [PMID 17299134]
- ca2 acts causally upstream of or within regulation of pH [PMID 18322140]
- ca2 acts causally upstream of or within sodium ion import across plasma membrane [PMID 23565095]
- ca2 acts causally upstream of or within carbon dioxide transport [PMID 19915126]
- ca2 acts causally upstream of or within sodium ion transport [PMID 18322140]
- ca2 acts causally upstream of or within cellular response to xenobiotic stimulus [PMID 18618001]